MNXR151171: cellobiose:phosphate alpha-D-glucosyltransferase

Reaction: D-glucose + alpha-D-glucose 1-phosphate = D-cellobiose + phosphate
Mass and charge balanced.
Compounds:
- D-glucose (MNXM1364061; chebi:4167), C6H12O6, charge 0, SMILES OC[C@H]1OC(O)[C@H](O)[C@@H](O)[C@@H]1O
- alpha-D-glucose 1-phosphate (MNXM1364214; chebi:58601), C6H11O9P, charge -2, SMILES O=P([O-])([O-])O[C@H]1O[C@H](CO)[C@@H](O)[C@H](O)[C@H]1O
- D-cellobiose (MNXM726888; chebi:17057), C12H22O11, charge 0, SMILES OC[C@H]1O[C@@H](O[C@H]2[C@H](O)[C@@H](O)C(O)O[C@@H]2CO)[C@H](O)[C@@H](O)[C@@H]1O
- phosphate (MNXM9; chebi:43474), HO4P, charge -2, SMILES [H]OP(=O)([O-])[O-]
EC numbers: 2.4.1.20 (cellobiose phosphorylase)

The same reaction in each source database:
- KEGG R00952 (cellobiose:phosphate alpha-D-glucosyltransferase): Cellobiose + Orthophosphate <=> D-Glucose 1-phosphate + D-Glucose
- MetaCyc CELLOBIOSE-PHOSPHORYLASE-RXN: D-cellobiose + phosphate = alpha-D-glucopyranose 1-phosphate + D-glucopyranose
- Rhea 19493: D-cellobiose + phosphate = alpha-D-glucose 1-phosphate + D-glucose
- ModelSEED rxn00698 (cellobiose:phosphate alpha-D-glucosyltransferase; Cellobiose:orthophosphate alpha-D-glucosyltransferase; R00952): Phosphate + CELB = D-Glucose + Glucose-1-phosphate
